RHEA:65780: metoxuron + 2 reduced [2Fe-2S]-[ferredoxin] + O2 + 2 H(+) = 3-(3-chloro-4-methoxylphenyl)-1-methylurea + formaldehyde + 2 oxidized [2Fe-2S]-[ferredoxin] + H2O

Participants:
- metoxuron: CHEBI:6907; formula C10H13ClN2O2, charge 0; SMILES COc1ccc(NC(=O)N(C)C)cc1Cl
- O2 [dioxygen]: CHEBI:15379; formula O2, charge 0; SMILES O=O
- 2 x reduced [2Fe-2S]-[ferredoxin]: GENERIC:10001; reactive part [2Fe-2S](1+) (CHEBI:33738)
- 2 x H(+) [hydron]: CHEBI:15378; formula H, charge 1; SMILES [H+]
- 3-(3-chloro-4-methoxylphenyl)-1-methylurea: CHEBI:157702; formula C9H11ClN2O2, charge 0; SMILES CNC(=O)Nc1ccc(OC)c(Cl)c1
- formaldehyde: CHEBI:16842; formula CH2O, charge 0; SMILES C=O
- H2O [water]: CHEBI:15377; formula H2O, charge 0; SMILES O
- 2 x oxidized [2Fe-2S]-[ferredoxin]: GENERIC:10000; reactive part [2Fe-2S](2+) (CHEBI:33737)
Reaction SMILES (left to right): COC1=C(Cl)C=C(NC(=O)N(C)C)C=C1.S1[Fe]S[Fe+]1.S1[Fe]S[Fe+]1.O=O.[H+].[H+]>>CNC(=O)NC1=CC=C(OC)C(Cl)=C1.[H]C([H])=O.S1[Fe+]S[Fe+]1.S1[Fe+]S[Fe+]1.[H]O[H]
Status: approved, chemically balanced.
Cross-references: MetaCyc RXN-21360
Specific form of: a 1,1-dimethyl-3-phenylurea + 2 reduced [2Fe-2S]-[ferredoxin] + O2 + 2 H(+) = a 1-methyl-3-phenylurea + formaldehyde + 2 oxidized [2Fe-2S]-[ferredoxin] + H2O (RHEA:65768)

Enzymes curated in Swiss-Prot (2 proteins, 1 organisms):
- Sphingobium sp. (strain YBL2): pdmA, N,N-dimethyl phenylurea N-demethylase subunit alpha (S5RR11; physiological direction left-to-right; experimental; PMID:24123738); pdmB, N,N-dimethyl phenylurea N-demethylase subunit beta (S5SC42; physiological direction left-to-right; experimental; PMID:24123738)

Literature: PMID:24123738
